Caption: Synthesis and transport of GSLs. (A) In the traditional model, ceramide moves to the cis-Golgi via vesicular transport and is converted to SM and GlcCer. GlcCer is further processed by transferases in the trans-Golgi and TGN. (B) In the updated model, most ceramide is transported to the trans-Golgi by CERT, SM is produced in the lumen, and GlcCer is produced on the cytosolic surface. Most GlcCer is transported back to the ER via FAPP2, whereas another fraction reaches the cytosolic surface of the plasma membrane (or endosome), where it is translocated. The ER GlcCer (our assays do not strictly exclude the possibility that this is actually the cis-Golgi) enters the secretory pathway and is converted to LacCer and GM3 in the trans-Golgi followed by further modification in the TGN, depending on cell type. It remains unclear whether any GlcCer translocates directly across the Golgi membrane.
Paper: Pre- and post-Golgi translocation of glucosylceramide in glycosphingolipid synthesis. David Halter, et al. J Cell Biol. 2007 Oct 8;179(1):101-115. PMC2064740, Figure 8
Pathway figure: Synthesis and transport of GSLs
